AURKA: pathway-derived functional interactions
Reactome functional interaction network. Organism: Homo sapiens.

AURKA acts on [activation, catalysis] TP53.
AURKA acts on [activation, same complex, shared input] NDEL1, TACC3.
AURKA acts on [activation] AKT1, CDC25B, CENPA, DLGAP5, NFKBIA.
AURKA acts on [catalysis, same complex, shared input] RPS27A, UBA52, UBB, UBC.
AURKA acts on and is acted on by [activation, same complex, shared input] PLK1.
AURKA is acted on by [activation, same complex] PRKACA.
AURKA is acted on by [activation] AURKAIP1, GSK3B, ILK.
AURKA is acted on by [catalysis] ADRM1, PSMA1, PSMA2, PSMA3, PSMA4, PSMA5, PSMA6, PSMA7, PSMB1, PSMB2, PSMB3, PSMB4, PSMB5, PSMB6, PSMB7, PSMC1, PSMC2, PSMC3, PSMC4, PSMC5, PSMC6, PSMD1, PSMD11, PSMD12, PSMD13, PSMD14, PSMD2, PSMD3, PSMD6, PSMD7, PSMD8, SEM1.
AURKA is acted on by [expression control] CEBPB, EP300, NR3C1, SIN3A.
AURKA is functionally linked, without direction, to [same complex, shared input] AJUBA, ANAPC1, ANAPC10, ANAPC11, ANAPC15, ANAPC16, ANAPC2, ANAPC4, ANAPC5, ANAPC7, BIRC5, BORA, BRCA1, CDC16, CDC23, CDC26, CDC27, CKAP5, CPEB1, CUL1, FBXL7, FZR1, GADD45A, HMMR, OAZ1, PAK1, PHLDA1, PPP2R5D, RASA1, RBX1, SKP1, TACC1, TDRD7, TPX2, UBE2C, UBE2D1, UBE2E1, UBE2S.
AURKA is functionally linked, without direction, to [same complex] ACTR1A, AKAP9, ALMS1, CCP110, CDK1, CDK5RAP2, CEP131, CEP135, CEP152, CEP164, CEP192, CEP250, CEP290, CEP41, CEP43, CEP57, CEP63, CEP70, CEP72, CEP76, CEP78, CETN2, CLASP1, CNTRL, CPAP, CSNK1D, CSNK1E, DCTN1, DCTN2, DCTN3, DYNC1H1, DYNC1I2, DYNLL1, HAUS1, HAUS2, HAUS3, HAUS4, HAUS5, HAUS6, HAUS7, HAUS8, HSP90AA1, MAPRE1, NDE1, NEDD1, NEK2, NINL, ODF2, OFD1, PAFAH1B1, PCM1, PCNT, PLK4, PPP2R1A, PRKAR2B, SDCCAG8, SFI1, SSNA1, TUBA1A, TUBA4A, TUBB, TUBB4A, TUBB4B, TUBG1, YWHAE, YWHAG.
AURKA is functionally linked, without direction, to [shared input] ARHGEF7, GIT1, SUMO1, UBE2I.